MNXR118049: all-trans-3-hydroxyretinol epimerase

Reaction: a (3R)-all-trans-3-hydroxyretinol-[retinoid-binding protein] = a (3S)-all-trans-3-hydroxyretinol-[retinoid-binding protein]
Not balanced or not checked.
Compounds:
- a (3R)-all-trans-3-hydroxyretinol-[retinoid-binding protein] (MNXM97418; metacycM:3R-all-trans-3-hydroxyretinol-RBPs), C20H30O2*, charge 0, SMILES [*]~OC/C=C(C)/C=C/C=C(C)/C=C/C1=C(C)C[C@@H](O)CC1(C)C
- a (3S)-all-trans-3-hydroxyretinol-[retinoid-binding protein] (MNXM97420; metacycM:3S-all-trans-3-hydroxyretinol-RBPs), C20H30O2*, charge 0, SMILES [*]~OC/C=C(C)/C=C/C=C(C)/C=C/C1=C(C)C[C@H](O)CC1(C)C
EC numbers: 5.1.2; 5.1.2.-

The same reaction in each source database:
- MetaCyc RXN-13366: a (3R)-all-trans-3-hydroxyretinol-[retinoid-binding protein] => a (3S)-all-trans-3-hydroxyretinol-[retinoid-binding protein]
- ModelSEED rxn23623 (all-trans-3-hydroxyretinol epimerase; RXN-13366.c): 3R-all-trans-3-hydroxyretinol-RBPs = 3S-all-trans-3-hydroxyretinol-RBPs
